Organism: Rhizobium johnstonii (strain DSM 114642 / LMG 32736 / 3841) (Rhizobium leguminosarum bv. viciae)

Sub-pathway: 1-deoxy-D-xylulose 5-phosphate from D-glyceraldehyde 3-phosphate and pyruvate
Step 1 of 1: 1-deoxy-D-xylulose-5-phosphate synthase, gene dxs (RL0973), UniProt Q1MKN4, EC 2.2.1.7
  D-glyceraldehyde 3-phosphate + pyruvate + H(+) = 1-deoxy-D-xylulose 5-phosphate + CO2 [RHEA:12605]
  Cofactors: Mg(2+), thiamine diphosphate
  Function: Catalyzes the acyloin condensation reaction between C atoms 2 and 3 of pyruvate and glyceraldehyde 3-phosphate to yield 1-deoxy-D-xylulose-5-phosphate (DXP).
  Evidence for the pathway: by sequence model

Pathway: 1-deoxy-D-xylulose 5-phosphate biosynthesis (metabolic intermediate biosynthesis) in Rhizobium johnstonii (strain DSM 114642 / LMG 32736 / 3841) (Rhizobium leguminosarum bv. viciae).
